immune-induced peptide 1/2/3
KEGG ortholog K20695
Symbol: IM1_2_3

[Pathways]
  Toll and Imd signaling pathway (map04624)

[Genes in model organisms]
  Drosophila melanogaster (fruit fly): BomS5, BomS6, BomS3, BomS2, BomS1

[References]
  Uttenweiler-Joseph S et al. Differential display of peptides induced during the immune response of Drosophila: a matrix-assisted laser desorption ionization time-of-flight mass spectrometry study. Proc Natl Acad Sci U S A 95:11342-7 (1998) PMID:9736738
